Surface polysaccharides in an organism that the file does not name
Subsystem of OptFlux repository model iAP358, a genome-scale metabolic model of an organism that the file does not name. It holds 3 reactions.

1. tagD2 (tagD2_1)
   glycerol 3-phosphate + CTP -> diphosphate + CDP-glycerol  (cytoplasm)

2. bPOLYS
   5.6 dTDP-rhamnose + UDP-galactose + 5.5 UDP-glucose -> 5.6 dTDP + POLYS + 6.5 UDP  (cytoplasm)

3. tagD1 (tagD1_1)
   glycerol 3-phosphate + CTP -> diphosphate + CDP-glycerol  (cytoplasm)